Metabolic pathway of NM-2201 in human hepatocytes
In vitro and in vivo human metabolism of a new synthetic cannabinoid NM-2201 (CBL-2201). Xingxing Diao, et al. Forensic Toxicol. 2017 Jan;35(1):20-32. PMC5342258, F4

Metabolic pathway of NM-2201 in human hepatocytes. Gluc, glucuronide. Bold arrows implicate major pathways
